MNXR170473: reaction in the MetaNetX namespace

Reaction: 1-octadecanoyl-2-(9Z,12Z-octadecadienoyl)-sn-glycero-3-phosphate (MNXM32532) + CoA (MNXM727276) = 1-octadecanoyl-sn-glycero-3-phosphate (MNXM734212) + (9Z,12Z)-octadecadienoyl-CoA (MNXM735506)
Mass and charge balanced.
Compounds:
- 1-octadecanoyl-2-(9Z,12Z-octadecadienoyl)-sn-glycero-3-phosphate (MNXM32532; chebi:77098), C39H71O8P, charge -2, SMILES CCCCC/C=C\C/C=C\CCCCCCCC(=O)O[C@H](COC(=O)CCCCCCCCCCCCCCCCC)COP(=O)([O-])[O-]
- CoA (MNXM727276; chebi:57287), C21H32N7O16P3S, charge -4, SMILES CC(C)(COP(=O)([O-])OP(=O)([O-])OC[C@H]1O[C@@H](N2C=NC3=C2N=CN=C3N)[C@H](O)[C@@H]1OP(=O)([O-])[O-])[C@@H](O)C(=O)NCCC(=O)NCCS
- 1-octadecanoyl-sn-glycero-3-phosphate (MNXM734212; chebi:74565), C21H41O7P, charge -2, SMILES CCCCCCCCCCCCCCCCCC(=O)OC[C@@H](O)COP(=O)([O-])[O-]
- (9Z,12Z)-octadecadienoyl-CoA (MNXM735506; chebi:57383), C39H62N7O17P3S, charge -4, SMILES CCCCC/C=C\C/C=C\CCCCCCCC(=O)SCCNC(=O)CCNC(=O)[C@H](O)C(C)(C)COP(=O)([O-])OP(=O)([O-])OC[C@H]1O[C@@H](N2C=NC3=C2N=CN=C3N)[C@H](O)[C@@H]1OP(=O)([O-])[O-]

The same reaction in each source database:
- Rhea 55304: 1-octadecanoyl-sn-glycero-3-phosphate + (9Z,12Z)-octadecadienoyl-CoA = 1-octadecanoyl-2-(9Z,12Z-octadecadienoyl)-sn-glycero-3-phosphate + CoA
